Automatic matches of the figure's words to Homo sapiens gene names (unchecked): SMAD2, SMAD3, TGFB1, TGFB2, TGFB3

Caption: Mechanism diagram of TMEM100 inhibiting CRC. TMEM100 inhibits TGF-β activation by suppressing the interaction between TGF-β ligand and its homology type I and type II one-way transmembrane receptors, thereby inhibiting its Smad2/Smad3 phosphorylation. Ultimately, progression of CRC cells was hampered. Red circles represent phosphorylation. I and II represent TGF-β type I and type II receptors, respectively.
Paper: TMEM100 Modulates TGF-β Signaling Pathway to Inhibit Colorectal Cancer Progression. Huixia Li, et al. Gastroenterol Res Pract. 2021;2021:5552324. PMC8373494, F5
Pathway figure: TMEM100 Modulates TGFB Signaling Pathway to Inhibit Colorectal Cancer Progression
